Curated chemical-gene interactions, Comparative Toxicogenomics Database
Organism: organism not stated

Interactions in context:
- brucine N-oxide results in increased reduction of [CAT protein co-treated with NADP co-treated with the compound] (PMID 11765140)

Compound: Flavin-Adenine Dinucleotide (MeSH D005182)
